MNXR148670: reaction in the MetaNetX namespace

Reaction: H(+) + trans-5-O-(4-coumaroyl)-D-quinate + O2 + NADPH = NADP(+) + 5-O-[(E)-caffeoyl]-D-quinate + H2O
Mass and charge balanced.
Compounds:
- H(+) (MNXM1; mnx:PROTON), H, charge 1, SMILES [H+]
- trans-5-O-(4-coumaroyl)-D-quinate (MNXM733481; chebi:57575), C16H17O8, charge -1, SMILES O=C(/C=C/C1=CC=C(O)C=C1)O[C@@H]1C[C@](O)(C(=O)[O-])C[C@@H](O)[C@H]1O
- O2 (MNXM735438; chebi:15379), O2, charge 0, SMILES O=O
- NADPH (MNXM738702; chebi:57783), C21H26N7O17P3, charge -4, SMILES NC(=O)C1=CN([C@@H]2O[C@H](COP(=O)([O-])OP(=O)([O-])OC[C@H]3O[C@@H](N4C=NC5=C4N=CN=C5N)[C@H](OP(=O)([O-])[O-])[C@@H]3O)[C@@H](O)[C@H]2O)C=CC1
- NADP(+) (MNXM5; chebi:58349), C21H25N7O17P3, charge -3, SMILES NC(=O)C1=CC=C[N+]([C@@H]2O[C@H](COP(=O)([O-])OP(=O)([O-])OC[C@H]3O[C@@H](N4C=NC5=C4N=CN=C5N)[C@H](OP(=O)([O-])[O-])[C@@H]3O)[C@@H](O)[C@H]2O)=C1
- 5-O-[(E)-caffeoyl]-D-quinate (MNXM727309; chebi:57754), C16H17O9, charge -1, SMILES O=C(/C=C/C1=CC(O)=C(O)C=C1)O[C@@H]1C[C@@](O)(C(=O)[O-])C[C@@H](O)[C@@H]1O
- H2O (WATER; mnx:WATER), H2O, charge 0, SMILES [H]O[H]
EC numbers: 1.14

The same reaction in each source database:
- SABIO-RK 4038: H+ + NADPH + O2 + trans-5-O-(4-Coumaroyl)-D-quinate = H2O + NADP+ + trans-5-O-caffeoyl-D-quinate
